Protein lipoylation via endogenous pathway in Bacillus cereus (strain ATCC 14579 / DSM 31 / CCUG 7414 / JCM 2152 / NBRC 15305 / NCIMB 9373 / NCTC 2599 / NRRL B-3711)

Class: Protein modification

Sub-pathway: protein N(6)-(lipoyl)lysine from octanoyl-[acyl-carrier-protein]
Member: Lipoyl synthase, gene lipA (BC_4973), UniProt Q816A0, EC 2.8.1.8
  [[Fe-S] cluster scaffold protein carrying a second [4Fe-4S](2+) cluster] + N(6)-octanoyl-L-lysyl-[protein] + 2 oxidized [2Fe-2S]-[ferredoxin] + 2 S-adenosyl-L-methionine + 4 H(+) = [[Fe-S] cluster scaffold protein] + N(6)-[(R)-dihydrolipoyl]-L-lysyl-[protein] + 4 Fe(3+) + 2 hydrogen sulfide + 2 5'-deoxyadenosine + 2 L-methionine + 2 reduced [2Fe-2S]-[ferredoxin] [RHEA:16585]
  Cofactors: [4Fe-4S] cluster
  Location: Cytoplasm
  Evidence for the pathway: by sequence model
Member: Octanoyl-[GcvH]:protein N-octanoyltransferase, gene lipL (BC_5386), UniProt Q814N9, EC 2.3.1.204
  N(6)-octanoyl-L-lysyl-[glycine-cleavage complex H protein] + L-lysyl-[lipoyl-carrier protein] = N(6)-octanoyl-L-lysyl-[lipoyl-carrier protein] + L-lysyl-[glycine-cleavage complex H protein] [RHEA:20213]
  Evidence for the pathway: by sequence model
Member: Octanoyltransferase LipM, gene lipM (BC_4209), UniProt Q818P0, EC 2.3.1.181
  octanoyl-[ACP] + L-lysyl-[protein] = N(6)-octanoyl-L-lysyl-[protein] + holo-[ACP] + H(+) [RHEA:17665]
  Evidence for the pathway: by sequence model
